Arecoline
Rattus norvegicus, Comparative Toxicogenomics Database, MeSH D001115

Arecoline results in increased expression of protein:
- Bak1, Bcl2l1, Fadd, Fas, Faslg, Mmp2, Mmp9, Nppb (PMID 33929070)
- Gata4, Il6, Map2k5, Nfatc3, Ppp3ca, Stat3 (PMID 34999050)
- Ar, Ccnd1, Cdk4, Fshb, Lhb (PMID 21741983)

Arecoline results in increased phosphorylation of protein:
- Jak2, Mapk1, Mapk3, Mapk7, Mapk8, Mapk9 (PMID 34999050)

Arecoline results in increased expression of mRNA:
- Ar, Ccnd1, Cdk4 (PMID 21741983)
- Pik3r1, Slc2a4 (PMID 20724125)

Arecoline results in increased cleavage of protein:
- Casp3, Casp8, Casp9 (PMID 33929070)

Arecoline analog results in increased activity of protein:
- Cyp1a2, Cyp2e1 (PMID 25056785)

Arecoline affects the phosphorylation of protein:
- Akt1 (PMID 33929070)

Arecoline results in decreased expression of protein:
- Bcl2 (PMID 33929070)

Arecoline analog results in decreased expression of:
- Cat (PMID 25056785)

Interactions in context:
- Arecoline affects the expression of and results in increased cleavage of BID protein (PMID 33929070)

Effects on cell and tissue processes:
- Arecoline results in increased apoptotic process, in Myocytes, Cardiac (PMID 33929070)
- Arecoline results in decreased heart contraction, in Heart (PMID 34999050)
- Arecoline results in increased positive regulation of cell death, in Liver, Cell Line (PMID 29964313)
- Arecoline results in increased regulation of blood pressure, in Hippocampus (PMID 1874274)
- Pirenzepine inhibits the reaction [Arecoline results in increased regulation of blood pressure], in Hippocampus (PMID 1874274)
- Scopolamine inhibits the reaction [Arecoline results in increased regulation of blood pressure], in Hippocampus (PMID 1874274)
